Pathway: UMP biosynthesis via de novo pathway
Organism: Yersinia pseudotuberculosis serotype O:1b (strain IP 31758)

Class: Pyrimidine metabolism

Sub-pathway: (S)-dihydroorotate from bicarbonate
Step 2 of 3: Aspartate carbamoyltransferase catalytic subunit, gene pyrB (YpsIP31758_0436), UniProt A7FDV1, EC 2.1.3.2
  carbamoyl phosphate + L-aspartate = N-carbamoyl-L-aspartate + phosphate + H(+) [RHEA:20013]
  Evidence for the pathway: by sequence model
Step 3 of 3: Dihydroorotase, gene pyrC (YpsIP31758_1567), UniProt A7FH16, EC 3.5.2.3
  (S)-dihydroorotate + H2O = N-carbamoyl-L-aspartate + H(+) [RHEA:24296]
  Cofactors: Zn(2+)
  Evidence for the pathway: by sequence model

Sub-pathway: orotate from (S)-dihydroorotate (quinone route)
Step 1 of 1: Dihydroorotate dehydrogenase (quinone), gene pyrD (YpsIP31758_2555), UniProt A7FJU2, EC 1.3.5.2
  (S)-dihydroorotate + a quinone = orotate + a quinol [RHEA:30187]
  Cofactors: FMN
  Location: Cell membrane; Peripheral membrane protein
  Evidence for the pathway: by sequence model

Sub-pathway: UMP from orotate
Step 1 of 2: Orotate phosphoribosyltransferase, gene pyrE (YpsIP31758_0057), UniProt A7FCT0, EC 2.4.2.10
  orotidine 5'-phosphate + diphosphate = orotate + 5-phospho-alpha-D-ribose 1-diphosphate [RHEA:10380]
  Cofactors: Mg(2+)
  Evidence for the pathway: by sequence model
Step 2 of 2: Orotidine 5'-phosphate decarboxylase, gene pyrF (YpsIP31758_1913), UniProt A7FI10, EC 4.1.1.23
  orotidine 5'-phosphate + H(+) = UMP + CO2 [RHEA:11596]
  Evidence for the pathway: by sequence model
